Relations of Homo sapiens ITGA7 in Comparative Toxicogenomics Database, through Pathway Commons
This database curates links between chemicals and genes. Its gene-to-gene pairs are inferred by rule, often only because both genes are linked to the same chemical, so the cited papers may not show a direct effect.

ITGA7 has its expression controlled by INS [PMID 28628672].
ITGA7 is affected by 2,2',5,5'-tetrachlorobiphenyl [PMID 36804509]; 3-isobutyl-1-methyl-7H-xanthine [PMID 28628672]; 4,4'-sulfonyldiphenol [PMID 27685785]; 4-hydroxynon-2-enal [PMID 12419474]; Arsenic [PMID 18414638]; Copper [PMID 30911355]; FR900359 [PMID 37730182]; N(alpha)-methyl-L-tryptophan [PMID 31054353]; aflatoxin B1 [PMID 30157460]; aldehyde [PMID 25014914]; atrazine [PMID 18585445]; benzo[a]pyrene [PMID 27901495]; bis(2-ethylhexyl) phthalate [PMID 31163220]; bisphenol A [PMID 34186270]; butanal [PMID 26079696]; cadmium atom [PMID 35301059]; calcitriol [PMID 16002434]; chelator [PMID 30911355]; cyclosporin A [PMID 20106945, 27989131]; dexamethasone [PMID 25047013, 28628672]; doxorubicin [PMID 29803840]; hydrogen peroxide [PMID 12419474]; indometacin [PMID 28628672]; lipopolysaccharide [PMID 12057914, 35953652]; nickel atom [PMID 24768652, 25583101].
ITGA7 is affected by nickel sulfate [PMID 22714537]; pentanal [PMID 26079696]; progesterone [PMID 18037150]; propanal [PMID 26079696]; sevoflurane [PMID 35953652]; sunitinib [PMID 31533062]; tert-butyl hydroperoxide [PMID 15336504]; trichostatin A [PMID 24935251]; triclosan [PMID 30510588]; valproic acid [PMID 23179753, 27188386, 29154799].